MNXR183183: NADH:quinone oxidoreductase

Reaction: NADH (MNXM10) + C15602 (MNXM496895) = a quinol (MNXM4100) + NAD(+) (MNXM8)
Not balanced or not checked.
Compounds:
- NADH (MNXM10; chebi:57945), C21H27N7O14P2, charge -2, SMILES NC(=O)C1=CN([C@@H]2O[C@H](COP(=O)([O-])OP(=O)([O-])OC[C@H]3O[C@@H](N4C=NC5=C4N=CN=C5N)[C@H](O)[C@@H]3O)[C@@H](O)[C@H]2O)C=CC1
- C15602 (MNXM496895; seedM:cpd19168)
- a quinol (MNXM4100; metacycM:Reduced-Quinones), C6H2O2*4, charge 0, SMILES [*]C1=C([*])C(O)=C([*])C([*])=C1O
- NAD(+) (MNXM8; chebi:57540), C21H26N7O14P2, charge -1, SMILES NC(=O)C1=CC=C[N+]([C@@H]2O[C@H](COP(=O)([O-])OP(=O)([O-])OC[C@H]3O[C@@H](N4C=NC5=C4N=CN=C5N)[C@H](O)[C@@H]3O)[C@@H](O)[C@H]2O)=C1

The same reaction in each source database:
- ModelSEED rxn39806 (NADH:quinone oxidoreductase): NADH + H+ + C15602 = NAD + p-Hydroquinone
